Demand reactions in Cereibacter sphaeroides
Subsystem of Imam2011_RhodobacterSphaeroides_MetabolicNetwork (BioModels MODEL1106220000), a genome-scale metabolic model of Cereibacter sphaeroides. It holds 3 reactions.

Boundary reactions, cytosol, leaves the system: 3,4,3',4'-Tetrahydrospirilloxanthin; Poly-beta-hydroxybutyrate; Amylose.